RHEA:10260: P-type Mg(2+) transporter

Enzyme classification: EC 7.2.2.14, P-type Mg(2+) transporter
Equation: Mg(2+)(out) + ATP + H2O = Mg(2+)(in) + ADP + phosphate + H(+)
Left side:
- Mg(2+) [magnesium(2+)] (outside): CHEBI:18420; formula Mg, charge 2; SMILES [Mg+2]
- ATP [ATP(4−)]: CHEBI:30616; formula C10H12N5O13P3, charge -4; SMILES Nc1ncnc2c1ncn2[C@@H]1O[C@H](COP(=O)([O-])OP(=O)([O-])OP(=O)([O-])[O-])[C@@H](O)[C@H]1O
- H2O [water]: CHEBI:15377; formula H2O, charge 0; SMILES O
Right side:
- Mg(2+) [magnesium(2+)] (inside): CHEBI:18420; formula Mg, charge 2; SMILES [Mg+2]
- ADP [ADP(3−)]: CHEBI:456216; formula C10H12N5O10P2, charge -3; SMILES Nc1ncnc2c1ncn2[C@@H]1O[C@H](COP(=O)([O-])OP(=O)([O-])[O-])[C@@H](O)[C@H]1O
- phosphate [hydrogenphosphate]: CHEBI:43474; formula HO4P, charge -2; SMILES O=P([O-])([O-])O
- H(+) [hydron]: CHEBI:15378; formula H, charge 1; SMILES [H+]
Reaction SMILES (left to right): [Mg+2].NC1=NC=NC2=C1N=CN2[C@@H]1O[C@H](COP(=O)([O-])OP(=O)([O-])OP(=O)([O-])[O-])[C@@H](O)[C@H]1O.[H]O[H]>>[Mg+2].NC1=NC=NC2=C1N=CN2[C@@H]1O[C@H](COP(=O)([O-])OP(=O)([O-])[O-])[C@@H](O)[C@H]1O.O=P([O-])([O-])O.[H+]
Status: approved, transport across a membrane, chemically balanced.
Gene Ontology function: GO:0015444 P-type magnesium transporter activity
Cross-references: EcoCyc TRANS-RXN-250; MetaCyc TRANS-RXN-250

Enzymes curated in Swiss-Prot (5 proteins, 4 organisms):
- Escherichia coli (strain K12): mgtA, Magnesium-transporting ATPase, P-type 1 (P0ABB8; experimental; PMID:40550995)
- Salmonella typhimurium (strain LT2 / SGSC1412 / ATCC 700720): mgtB, Magnesium-transporting ATPase, P-type 1 (P22036; by similarity); mgtA, Magnesium-transporting ATPase, P-type 1 (P36640; experimental; PMID:2670893)
- Escherichia coli O157:H7: mgtA, Magnesium-transporting ATPase, P-type 1 (P0ABB9; by similarity)
- Salmonella typhimurium (strain 14028s / SGSC 2262): mgtA, Magnesium-transporting ATPase, P-type 1 (D0ZTB2; by similarity)

Literature: PMID:7751273, PMID:1824701, PMID:1328179
